# Sema6c
Organism: Mus musculus
Protein name: Semaphorin-6C

Receptors in cell-cell communication lists:
1. Plxna1 (Plexin-A1): listed by CellTalkDB, ConnectomeDB2025; PMID 17145500, 14685275, 22632726
2. Nrcam (Neuronal cell adhesion molecule): listed by ConnectomeDB2025; PMID 22632726